Organism: Brucella suis biovar 1 (strain 1330)

Sub-pathway: CDP-diacylglycerol from sn-glycerol 3-phosphate
Step 3 of 3: Phosphatidate cytidylyltransferase, gene cdsA (BR1157), UniProt Q8G0E0, EC 2.7.7.41
  a 1,2-diacyl-sn-glycero-3-phosphate + CTP + H(+) => a CDP-1,2-diacyl-sn-glycerol + diphosphate [RHEA:16229]
  Location: Cell inner membrane; Multi-pass membrane protein
  Function: Transferase that catalyzes the synthesis of a CDP-diacylglycerol (CDP-DAG), the activated form of a phosphatidate.
  Evidence for the pathway: by similarity

Pathway: CDP-diacylglycerol biosynthesis (phospholipid metabolism) in Brucella suis biovar 1 (strain 1330).
